Reaction catalysed:
- (R)-prunasin + H2O = mandelonitrile + D-glucose
Rhea reactions: (R)-prunasin + H2O = mandelonitrile + D-glucose (RHEA:16489)

Swiss-Prot proteins (3 in 1 organisms):
- Prunus serotina (Black cherry): P29263, P29264, P29265

This is EC 3.2.1.118, prunasin beta-glucosidase.
Class: Hydrolases (EC 3.-.-.-) > Glycosylases (EC 3.2.-.-) > Glycosidases, i.e. enzymes hydrolyzing O- and S-glycosyl compounds (EC 3.2.1.-)
Comments:
- Highly specific; does not act on amygdalin, linamarin or gentiobiose (cf. EC 3.2.1.21).
